Organism: Homo sapiens
Modification: ubiquitination

Substrates and sites (the sources may list a subunit or partner of the modifying enzyme):
- CRTC2: Lys212 [SIGNOR; PMID 17805301]; Lys629 [SIGNOR; PMID 17805301]

Enzyme: CUL4A
Protein name: Cullin-4A